S-adenosyl-L-methionine biosynthesis in Salmonella gallinarum (strain 287/91 / NCTC 13346)

Class: Amino-acid biosynthesis

Sub-pathway: S-adenosyl-L-methionine from L-methionine
Step 1 of 1: S-adenosylmethionine synthase, gene metK (SG2984), UniProt B5RE50, EC 2.5.1.6
  L-methionine + ATP + H2O = S-adenosyl-L-methionine + phosphate + diphosphate [RHEA:21080]
  Cofactors: Mg(2+), K(+)
  Location: Cytoplasm
  Evidence for the pathway: by sequence model
